A biosynthetic gene cluster
Organism: Streptomyces sp. IMB7-145 (NCBI taxon 2070498)
Biosynthetic class: PKS
Locus: MF671979.1
Annotation: completeness unknown, quality questionable.

Genes, in cluster order
- npm1 (AUO16393.1; 1547 aa, - strand): hypothetical protein
- npm2 (AUO16394.1; 202 aa, - strand): TetR family transcriptional regulator
- npm3 (AUO16395.1; 404 aa, - strand): cytochrome P450. predicted role: biosynthetic, additional; domains p450
- npm4 (AUO16421.1; 400 aa, + strand): cytochrome P450. predicted role: biosynthetic, additional; domains p450
- npm5 (AUO16396.1; 68 aa, + strand): ferredoxin. predicted role: other
- npmB (AUO16397.1; 3947 aa, + strand): polyketide synthase. predicted role: biosynthetic; domain order PKS_KS(Modular-KS) - PKS_AT - PKS_DH - PKS_KR - ACP - PKS_KS(Modular-KS) - PKS_AT - PKS_DH - PKS_ER - PKS_KR - ACP - PKS_Docking_Cterm
- npmC (AUO16398.1; 3460 aa, + strand): polyketide synthase. predicted role: biosynthetic; domain order PKS_Docking_Nterm - PKS_KS(Modular-KS) - PKS_AT - PKS_KR - ACP - PKS_KS(Modular-KS) - PKS_AT - PKS_DH - PKS_KR - PKS_PP - PKS_Docking_Cterm
- npmD (AUO16399.1; 3373 aa, + strand): polyketide synthase. predicted role: biosynthetic; domain order PKS_Docking_Nterm - PKS_KS(Modular-KS) - PKS_AT - PKS_DH - PKS_KR - ACP - PKS_KS(Modular-KS) - PKS_AT - PKS_KR - ACP - PKS_Docking_Cterm
- npmE (AUO16400.1; 4747 aa, + strand): polyketide synthase. predicted role: biosynthetic; domain order PKS_KS(Modular-KS) - PKS_AT - PKS_KR - ACP - PKS_KS(Modular-KS) - PKS_AT - PKS_KR - PKS_PP - PKS_KS(Modular-KS) - PKS_AT - PKS_KR - PKS_PP - PKS_Docking_Cterm
- npmF (AUO16401.1; 8274 aa, + strand): polyketide synthase. predicted role: biosynthetic; domain order PKS_Docking_Nterm - PKS_KS(Modular-KS) - PKS_AT - PKS_KR - ACP - PKS_KS(Modular-KS) - PKS_AT - PKS_KR - PKS_PP - PKS_KS(Modular-KS) - PKS_AT - PKS_DH - PKS_PP - PKS_KS(Modular-KS) - PKS_AT - PKS_KR - PKS_PP - PKS_KS(Modular-KS) - PKS_AT - PKS_DH - PKS_ER - PKS_KR - PKS_PP - PKS_Docking_Cterm
- npmG (AUO16402.1; 3205 aa, + strand): polyketide synthase. predicted role: biosynthetic; domain order PKS_Docking_Nterm - PKS_KS(Modular-KS) - PKS_AT - PKS_KR - PKS_PP - PKS_KS(Modular-KS) - PKS_AT - PKS_KR - ACP - PKS_Docking_Cterm
- npmH (AUO16422.1; 3454 aa, + strand): polyketide synthase. predicted role: biosynthetic; domain order PKS_Docking_Nterm - PKS_KS(Modular-KS) - PKS_AT - PKS_KR - ACP - PKS_KS(Modular-KS) - PKS_AT - PKS_DH - PKS_KR - ACP - PKS_Docking_Cterm
- npmI (AUO16403.1; 2584 aa, + strand): polyketide synthase. predicted role: biosynthetic; domain order PKS_Docking_Nterm - PKS_KS(Modular-KS) - PKS_AT - PKS_DH - PKS_KR - PKS_KR - PKS_PP - Thioesterase
- npmA (AUO16423.1; 2306 aa, + strand): polyketide synthase. predicted role: biosynthetic; domain order ACP - PKS_KS(Modular-KS) - PKS_AT - PKS_DH - PKS_ER - PKS_KR - PKS_PP - PKS_Docking_Cterm
- npm6 (AUO16404.1; 478 aa, + strand): 4-guanidinobutanoate:CoA ligase. predicted role: biosynthetic, additional; domain order AMP-binding
- npm7 (AUO16405.1; 344 aa, + strand): 4-guanidinobutyryl-CoA:ACP acyltransferase. predicted role: biosynthetic, additional; domain order PKS_AT
- npm8 (AUO16406.1; 202 aa, + strand): TetR family transcriptional regulator. predicted role: regulatory
- npm9 (AUO16407.1; 294 aa, + strand): hydrolase. predicted role: biosynthetic, additional; domains PF00561, Abhydrolase_6
- npm10 (AUO16408.1; 126 aa, + strand): HxlR family transcriptional regulator. predicted role: regulatory
- npm11 (AUO16409.1; 146 aa, - strand): endoribonuclease L-PSP
- npm12 (AUO16410.1; 476 aa, - strand): hypothetical protein
- npm13 (AUO16411.1; 426 aa, - strand): membrane protein
- npm14 (AUO16412.1; 195 aa, - strand): XRE family transcriptional regulator. predicted role: other
- npm15 (AUO16413.1; 99 aa, + strand): methyltransferase
- npm16 (AUO16414.1; 169 aa, + strand): mini-circle protein
- npm17 (AUO16415.1; 209 aa, - strand): AcrR family DNA-binding transcriptional regulator
- npm18 (AUO16416.1; 513 aa, + strand): CoA-transferase family III. predicted role: biosynthetic, additional
- npm19 (AUO16417.1; 261 aa, - strand): GntR-family transcriptional regulator. predicted role: regulatory
- npm20 (AUO16418.1; 267 aa, + strand): 4-guanidinobutyramide hydrolase. predicted role: biosynthetic, additional
- npm21 (AUO16419.1; 478 aa, + strand): amino acid transporter. predicted role: biosynthetic, additional
- npm22 (AUO16420.1; 288 aa, - strand): AraC-family transcriptional regulator. predicted role: regulatory

References: PMID 29308897, doi:10.1021/acs.jnatprod.7b00859

This cluster makes niphimycin C, niphimycin D, niphimycin E, 17-O-methylniphimycin and 2 more (MIBiG BGC0001700).

Compounds
- niphimycin C: also called 23-O-demalonyl-25-O-malonylniphimycin; C59H103N3O18; class Macrocyclic polyketide; SMILES C[C@H]1CC[C@@H]([C@H]([C@H](C[C@H]([C@H](/C=C/[C@H]([C@H](C(=O)O[C@@H]([C@H](/C=C/C=C/[C@H]([C@H]([C@@H](C[C@H](C[C@@H](C[C@@H]2C[C@@H]([C@H]([C@@](O2)(C[C@H]1O)O)O)O)O)OC(=O)CC(=O)O)O)C)O)C)[C@@H](C)C[C@@H](C)CCC/C=C/CCCNC(=NC)N)C)O)C)O)O)C)O; bioactivity: cytotoxic at 8.5 micromolar; structure evidence: NMR [PMID 29308897]; database ids npatlas:NPA022538
- niphimycin D: also called 23-O-demalonyl-19,25-O-dimalonylniphimycin; C62H105N3O21; class Macrocyclic polyketide; SMILES C[C@H]1CC[C@@H]([C@H]([C@H](C[C@H]([C@H](/C=C/[C@H]([C@H](C(=O)O[C@@H]([C@H](/C=C/C=C/[C@H]([C@H]([C@@H](C[C@H](C[C@@H](C[C@@H]2C[C@@H]([C@H]([C@@](O2)(C[C@H]1O)O)O)OC(=O)CC(=O)O)O)OC(=O)CC(=O)O)O)C)O)C)[C@@H](C)C[C@@H](C)CCC/C=C/CCCNC(=NC)N)C)O)C)O)O)C)O; bioactivity: cytotoxic at 22.4 micromolar; structure evidence: NMR [PMID 29308897]; database ids npatlas:NPA022539
- niphimycin E: also called 15-O-malonylniphimycin; C62H105N3O21; class Macrocyclic polyketide; SMILES C[C@H]1CC[C@@H]([C@H]([C@H](C[C@H]([C@H](/C=C/[C@H]([C@H](C(=O)O[C@@H]([C@H](/C=C/C=C/[C@H]([C@H]([C@@H](C[C@H](C[C@@H](C[C@@H]2C[C@@H]([C@H]([C@@](O2)(C[C@H]1OC(=O)CC(=O)O)O)O)O)OC(=O)CC(=O)O)O)O)C)O)C)[C@@H](C)C[C@@H](C)CCC/C=C/CCCNC(=NC)N)C)O)C)O)O)C)O; bioactivity: cytotoxic at 9.0 micromolar, anti-Gram-positive at 16.0 µg/mL, antifungal at 16.0 µg/mL, anti-Gram-positive at 8.0 µg/mL; structure evidence: NMR [PMID 29308897]; database ids npatlas:NPA022540
- 17-O-methylniphimycin: class Macrocyclic polyketide; SMILES C[C@H]1CC[C@@H]([C@H]([C@H](C[C@H]([C@H](/C=C/[C@H]([C@H](C(=O)O[C@@H]([C@H](/C=C/C=C/[C@H]([C@H]([C@@H](C[C@H](C[C@@H](C[C@@H]2C[C@@H]([C@H]([C@@](O2)(C[C@H]1O)OC)O)O)OC(=O)CC(=O)O)O)O)C)O)C)[C@@H](C)C[C@@H](C)CCC/C=C/CCCNC(=NC)N)C)O)C)O)O)C)O; bioactivity: cytotoxic at 3.0 micromolar; structure evidence: NMR [PMID 29308897]; database ids npatlas:NPA022541
- niphimycin Iα: class Macrocyclic polyketide; SMILES CN=C(N)NCCC/C=C/CCC[C@H](C)C[C@H](C)[C@H]1OC(=O)[C@H](C)[C@H](O)/C=C/[C@H](C)[C@H](O)C[C@H](O)[C@H](C)[C@@H](O)CC[C@H](C)[C@H](O)C[C@]2(O)O[C@H](C[C@@H](OC(=O)CC(=O)O)C[C@H](O)C[C@@H](O)[C@H](C)[C@H](O)/C=C/C=C/[C@@H]1C)C[C@H](O)[C@H]2O; bioactivity: cytotoxic at 6.8 micromolar, antifungal at 8.0 µg/mL; structure evidence: Chemical derivatisation [PMID 29308897]; database ids npatlas:NPA032427
- 19-O-malonylniphimycin: class Macrocyclic polyketide; SMILES CN=C(N)NCCC/C=C/CCC[C@H](C)C[C@H](C)[C@H]1OC(=O)[C@H](C)[C@H](O)/C=C/[C@H](C)[C@H](O)C[C@H](O)[C@H](C)[C@@H](O)CC[C@H](C)[C@H](O)C[C@]2(O)O[C@H](C[C@@H](OC(=O)CC(=O)O)C[C@H](O)C[C@@H](O)[C@H](C)[C@H](O)/C=C/C=C/[C@@H]1C)C[C@H](OC(=O)CC(=O)O)[C@H]2O; bioactivity: antifungal at 16.0 µg/mL, anti-Gram-positive at 4.0 µg/mL, antifungal at 8.0 µg/mL; structure evidence: NMR [PMID 29308897]; database ids npatlas:NPA032428